Reaction: S-adenosyl-L-homocysteine (MNXM1102167) + (S)-N-methylbulbocapnine (MNXM174212) + H(+) (MNXM1) = S-adenosyl-L-methionine (MNXM1363767) + (S)-bulbocapnine (MNXM44908)
Mass and charge balanced.
Compounds:
- S-adenosyl-L-homocysteine (MNXM1102167; chebi:57856), C14H20N6O5S, charge 0, SMILES NC1=NC=NC2=C1N=CN2[C@@H]1O[C@H](CSCC[C@H]([NH3+])C(=O)[O-])[C@@H](O)[C@H]1O
- (S)-N-methylbulbocapnine (MNXM174212; chebi:134217), C20H22NO4, charge 1, SMILES COC1=CC=C2C[C@H]3C4=C(C5=C(C=C4CC[N+]3(C)C)OCO5)C2=C1O
- H(+) (MNXM1; mnx:PROTON), H, charge 1, SMILES [H+]
- S-adenosyl-L-methionine (MNXM1363767; chebi:59789), C15H23N6O5S, charge 1, SMILES C[S+](CC[C@H]([NH3+])C(=O)[O-])C[C@H]1O[C@@H](N2C=NC3=C2N=CN=C3N)[C@H](O)[C@@H]1O
- (S)-bulbocapnine (MNXM44908; chebi:134215), C19H20NO4, charge 1, SMILES COC1=CC=C2C[C@H]3C4=C(C5=C(C=C4CC[NH+]3C)OCO5)C2=C1O

The same reaction in each source database:
- Rhea: (S)-bulbocapnine + S-adenosyl-L-methionine = (S)-N-methylbulbocapnine + S-adenosyl-L-homocysteine + H(+)

Names: reticuline N-methyltransferase
EC numbers: 2.1.1.337 (reticuline N-methyltransferase)
Source identifiers: Rhea 51560
MetaNetX MNXR169708
